Organism: Delftia acidovorans (strain DSM 14801 / SPH-1)

Member: 8-amino-7-oxononanoate synthase, gene bioF (Daci_1832), UniProt A9BV10, EC 2.3.1.47
  6-carboxyhexanoyl-[ACP] + L-alanine + H(+) = (8S)-8-amino-7-oxononanoate + holo-[ACP] + CO2 [RHEA:42288]
  Cofactors: pyridoxal 5'-phosphate
  Evidence for the pathway: by sequence model

Sub-pathway: biotin from 7,8-diaminononanoate
Step 2 of 2: Biotin synthase, gene bioB (Daci_3779), UniProt A9C2R2, EC 2.8.1.6
  (4R,5S)-dethiobiotin + (sulfur carrier)-SH + 2 reduced [2Fe-2S]-[ferredoxin] + 2 S-adenosyl-L-methionine = (sulfur carrier)-H + biotin + 2 5'-deoxyadenosine + 2 L-methionine + 2 oxidized [2Fe-2S]-[ferredoxin] [RHEA:22060]
  Cofactors: [4Fe-4S] cluster, [2Fe-2S] cluster
  Evidence for the pathway: by sequence model

Pathway: biotin biosynthesis (cofactor biosynthesis) in Delftia acidovorans (strain DSM 14801 / SPH-1).
